Pathway figure: Regulation of MeCP2 expression by Bdnf
Paper: In sickness and in health: the role of methyl-CpG binding protein 2 in the central nervous system. Sol Díaz de León-Guerrero, et al. Eur J Neurosci. 2011 May;33(9):1563-1574. PMC3110863, Fig. 4
Candidate Homo sapiens genes, from OCR of the figure and alias matching: BDNF, GRB2, GAB1, MECP2

Caption: Regulation of MeCP2 expression by Bdnf. Post-translational regulation of MeCP2 – MeCP2 is phosphorylated by CaMKII in response to neuron depolarization and Bdnf signaling (). MeCP2 could also be phosphorylated by other kinases downstream of the Bdnf signaling pathway (dashed lines) resulting in interactions with the 14.3.3 proteins, thus regulating MeCP2 localization and function. Post-transcriptional regulation of MeCP2 – MeCP2's 3′ untranslated region contains sites for miR-132, which is activated by CREB. CREB is also downstream of the Bdnf signaling pathway, suggesting the presence of a regulatory loop between Bdnf and MeCP2. AKT, v-akt murine thymoma viral oncogene homolog 1; CAMKK, calcium/calmodulin-dependent protein kinase kinase; DAG, diacylglycerol; ERK/MAPK, mitogen activated protein kinase; GAB1, GRB2 associated binder; GRB2, growth factor receptor bound protein 2; IP3, inositol triphosphate; MEK/MAPKK, mitogen activated protein kinase kinase, PI3K, phosphoinositide-3-kinase; PKC, protein kinase C; PLCγ, Phospholipase C gamma 1; Ras, rat sarcoma viral oncogene homolog; RSK, ribosomal protein S6 kinase; SHC, Src homology 2 domain containing transforming protein 1; SOS, son of sevenless.
